RHEA:27353: demethylrebeccamycin-D-glucose O-methyltransferase

Enzyme classification: EC 2.1.1.164, demethylrebeccamycin-D-glucose O-methyltransferase
Equation: 4'-demethylrebeccamycin + S-adenosyl-L-methionine = rebeccamycin + S-adenosyl-L-homocysteine + H(+)
Left side:
- 4'-demethylrebeccamycin: CHEBI:595389; formula C26H19Cl2N3O7, charge 0; SMILES O=C1NC(=O)c2c1c1c3cccc(Cl)c3[nH]c1c1c2c2cccc(Cl)c2n1[C@@H]1O[C@H](CO)[C@@H](O)[C@H](O)[C@H]1O
- S-adenosyl-L-methionine [S-adenosyl-L-methionine zwitterion]: CHEBI:59789; formula C15H23N6O5S, charge 1; SMILES C[S+](CC[C@H]([NH3+])C(=O)[O-])C[C@H]1O[C@@H](n2cnc3c(N)ncnc32)[C@H](O)[C@@H]1O
Right side:
- rebeccamycin: CHEBI:135511; formula C27H21Cl2N3O7, charge 0; SMILES CO[C@H]1[C@H](O)[C@@H](O)[C@H](n2c3c(Cl)cccc3c3c4c(c5c6cccc(Cl)c6[nH]c5c32)C(=O)NC4=O)O[C@@H]1CO
- S-adenosyl-L-homocysteine [S-adenosyl-L-homocysteine zwitterion]: CHEBI:57856; formula C14H20N6O5S, charge 0; SMILES Nc1ncnc2c1ncn2[C@@H]1O[C@H](CSCC[C@H]([NH3+])C(=O)[O-])[C@@H](O)[C@H]1O
- H(+) [hydron]: CHEBI:15378; formula H, charge 1; SMILES [H+]
Reaction SMILES (left to right): O=C1NC(=O)C2=C1C1=C(NC3=C1C=CC=C3Cl)C1=C2C2=C(C(Cl)=CC=C2)N1[C@@H]1O[C@H](CO)[C@@H](O)[C@H](O)[C@H]1O.C[S+](CC[C@H]([NH3+])C(=O)[O-])C[C@H]1O[C@@H](N2C=NC3=C2N=CN=C3N)[C@H](O)[C@@H]1O>>CO[C@H]1[C@H](O)[C@@H](O)[C@H](N2C3=C(C=CC=C3Cl)C3=C2C2=C(C4=C(N2)C(Cl)=CC=C4)C2=C3C(=O)NC2=O)O[C@@H]1CO.NC1=NC=NC2=C1N=CN2[C@@H]1O[C@H](CSCC[C@H]([NH3+])C(=O)[O-])[C@@H](O)[C@H]1O.[H+]
Status: approved, chemically balanced.
Gene Ontology function: GO:0102082 demethylrebeccamycin--D-glucose O-methyltransferase activity
Cross-references: MetaCyc RXN-10847; KEGG R09569

Enzymes curated in Swiss-Prot (1 proteins, 1 organisms):
- Lentzea aerocolonigenes (Lechevalieria aerocolonigenes) (Saccharothrix aerocolonigenes): rebM, Demethylrebeccamycin-D-glucose O-methyltransferase (Q8KZ94; experimental; PMID:18502766)

Literature: PMID:18502766, PMID:16575939
